LY3000328
Type: synthetic organic

Targets:
1. cathepsin S [Ctss] (inhibitor, inhibition; pIC50 8.8; mouse; PMID 25313327)
2. cathepsin S [CTSS] (inhibitor, inhibition; pIC50 8.1; human; PMID 25313327)